Epitiostanol (JAN/INN)
KEGG drug D01265

## Properties
Formula: C19H30OS
Exact mass: 306.2017
Mol weight: 306.51

## Efficacy
Antineoplastic, Estrogen receptor antagonist

## Targets
NR3A (ESR)

## Pathways of the targets
Estrogen signaling pathway (hsa04915)

## Class
Antineoplastic
DG01585  Estrogen receptor antagonist

## Classification
Drug groups > Antineoplastic > DG01585  Estrogen receptor antagonist
Target-based classification of drugs > Nuclear receptors > Estrogen like receptors > Estrogen receptor > NR3A (ESR)
Prodrugs [br08324.html]

## Comment
Same as: C12694

## Cross-references
CAS: 2363-58-8
PubChem: 7848328
ChEBI: 31546
LigandBox: D01265
NIKKAJI: J3.708G
